yvcI to yvcN operon
Bacillus subtilis 168, SubtiWiki

Genes in order:
1. yvcI
2. yvcJ (BSU_34770): GTPase
3. glmR (BSU_34760): activator of [a protein] activity
4. whiA (BSU_34750): SW.1.1.8 protein
5. crh (BSU_34740): carbon-flux regulating HPr
6. yvcN (BSU_34730): unknown
